Organism: Homo sapiens

Regulation collected from pathway and interaction resources:
1. Binding partners, no direction known: IGFBP5 [HuRI, IntAct; PMID 32296183]; RPRM [HuRI, IntAct; PMID 32296183]

Intercellular roles and location: cell surface, extracellular, intracellular, receptor, transmembrane, transmembrane predicted

Target: CLEC17A
Identifier: Q6ZS10
Protein name: C-type lectin domain family 17, member A